receptor-interacting serine/threonine-protein kinase 2
KEGG ortholog K08846
Symbol: RIPK2
EC: 2.7.11.1

## Pathways
  NOD-like receptor signaling pathway (map04621)
  Neurotrophin signaling pathway (map04722)
  Shigellosis (map05131)
  Salmonella infection (map05132)
  Tuberculosis (map05152)

## Functional classification
  KEGG Orthology (KO) > Brite Hierarchies > Protein families: metabolism > Protein kinases
  Enzymes > 2. Transferases > 2.7  Transferring phosphorus-containing groups > 2.7.11  Protein-serine/threonine kinases > 2.7.11.1  non-specific serine/threonine protein kinase
  Protein kinases > Serine/threonine kinases: TKL group > RIPK family [OT]

## Genes in model organisms
  Homo sapiens (human): RIPK2
  Mus musculus (house mouse): Ripk2
  Rattus norvegicus (rat): Ripk2
  Danio rerio (zebrafish): ripk2

## References
  Tigno-Aranjuez JT et al. Inhibition of RIP2's tyrosine kinase activity limits NOD2-driven cytokine responses. Genes Dev 24:2666-77 (2010) doi:10.1101/gad.1964410
  McCarthy JV et al. RIP2 is a novel NF-kappaB-activating and cell death-inducing kinase. J Biol Chem 273:16968-75 (1998) PMID:9642260
